Benign neoplasm of bladder
Organism: Homo sapiens
Source: DisGeNet, disease

Members (15):
- ATM, ERBB3, ERCC2, FANCC, FGFR3, HRAS, KDM6A, MDM4, MTOR, NOTCH1, NOTCH2, RB1, STAG2, TBL1XR1, TSC1